GGA1 (Homo sapiens): relations recorded in PhosphoSitePlus

GGA1 has its phosphorylation controlled by CSNK2A1 [PMID 12060753, 14690499, 20015111, 26053850].